Organism: Homo sapiens

Regulation collected from pathway and interaction resources:
- Binding partners, no direction known: KRTAP9-2 [HuRI, IntAct; PMID 32296183]

Intercellular roles and location: intracellular

Target: KRTAP5-2
Identifier: Q701N4
Protein name: Keratin-associated protein 5-2